# UBAP1
Organism: Homo sapiens
Identifier: Q9NZ09
Protein name: Ubiquitin-associated protein 1

Regulation collected from pathway and interaction resources:
- AR (Androgen receptor) regulates transcription of UBAP1 [HTRIdb; PMID 20610535]
- hsa-miR-141-3p targets the mRNA of UBAP1 [miRTarBase, ncRDeathDB; PMID 20053927]
- hsa-miR-141-5p targets the mRNA of UBAP1 [ncRDeathDB; PMID 20053927]
- Binding partners, no direction known: PTPN23 [HINT, Lit-BM-17; PMID 21757351, 27839950, 26456826]; UBC [HINT, InnateDB; PMID 19285159, 21757351, 26456826, 28190767]

Intercellular roles and location: intracellular